Sarcoplasmic reticulum membrane
Organism: Homo sapiens
Source: TopDB, membrane

Members (6):
- RYR1, RYR2, RYR3, SLN, STRIT1, TMEM38A